Organism: Homo sapiens
Source: CollecTRI2
Regulator class: candidate transcription cofactor
Content: signed links from curated resources and from text mining of abstracts (ExTRI2); counts in brackets are statements of an increase or a decrease

Activated targets (27):
- AGRP (agouti related neuropeptide): ExTRI2; PMID 15488304
- AKT1 (AKT serine/threonine kinase 1): ExTRI2; PMID 33030203
- ALPL (alkaline phosphatase, biomineralization associated): ExTRI2; PMID 29280310
- BMP4 (bone morphogenetic protein 4): ExTRI2; PMID 27430926
- CEBPA (CCAAT enhancer binding protein alpha): ExTRI2 (2 up, 0 down); PMID 32877276
- CTNNB1 (catenin beta 1): ExTRI2; PMID 32685004
- CYP1B1 (cytochrome P450 family 1 subfamily B member 1): ExTRI2; PMID 12628579
- DMD (dystrophin): ExTRI2; PMID 12761044, 21325027
- F9 (coagulation factor IX): ExTRI2; PMID 7584074
- GCK (glucokinase): ExTRI2; PMID 11780433
- HOXA2 (homeobox A2): ExTRI2; PMID 22093256
- ICAM1 (intercellular adhesion molecule 1): ExTRI2; PMID 31581587
- KIF22 (kinesin family member 22): ExTRI2; PMID 33085726
- LEP (leptin): ExTRI2; PMID 11015588, 22033902
- LTF (lactotransferrin): ExTRI2; PMID 18953638
- MIF (macrophage migration inhibitory factor): ExTRI2; PMID 14717917, 15807847
- NOS3 (nitric oxide synthase 3): ExTRI2 (2 up, 0 down); PMID 20826796
- POLI (DNA polymerase iota): ExTRI2; PMID 27127100
- POMC (proopiomelanocortin): ExTRI2; PMID 8909776, 8265992
- POTEF (POTE ankyrin domain family member F): ExTRI2 (4 up, 0 down); PMID 34097680, 29220674, 28625464, 28487785
- RUNX2 (RUNX family transcription factor 2): ExTRI2; PMID 29280310
- SHH (sonic hedgehog signaling molecule): ExTRI2; PMID 15510177
- SOD2 (superoxide dismutase 2): ExTRI2; PMID 9533942
- SPARC (secreted protein acidic and cysteine rich): ExTRI2; PMID 29280310
- TGFB3 (transforming growth factor beta 3): ExTRI2; PMID 29280310
- TNF (tumor necrosis factor): ExTRI2; PMID 20441576, 8315391, 10631365
- WWP1 (WW domain containing E3 ubiquitin protein ligase 1): ExTRI2; PMID 26386426

Repressed targets (13):
- MCL1 (MCL1 apoptosis regulator, BCL2 family member): ExTRI2; PMID 31846694
- SEMA3C (semaphorin 3C): ExTRI2; PMID 35090878
- FSD1 (fibronectin type III and SPRY domain containing 1): ExTRI2; PMID 31846694
- IGF1 (insulin like growth factor 1): ExTRI2; PMID 2015055
- EIF2AK2 (eukaryotic translation initiation factor 2 alpha kinase 2): ExTRI2; PMID 16315288
- PLD2 (phospholipase D2): ExTRI2 (0 up, 3 down); PMID 11373276
- SLTM (SAFB like transcription modulator): ExTRI2; PMID 31846694
- PLD1 (phospholipase D1): ExTRI2; PMID 11373276
- ESR1 (estrogen receptor 1): ExTRI2; PMID 22609821
- MIR29A (microRNA 29a): ExTRI2; PMID 31846694
- F8 (coagulation factor VIII): ExTRI2 (1 up, 1 down); PMID 16371232
- VEGFA (vascular endothelial growth factor A): ExTRI2; PMID 16294503
- S100B (S100 calcium binding protein B): ExTRI2; PMID 17078026

Targets with no sign in the literature, given a positive sign by the database's default rules (44):
- ABCB1 (ATP binding cassette subfamily B member 1): ExTRI2; PMID 2007187, 20589615
- ABCB4 (ATP binding cassette subfamily B member 4): ExTRI2; PMID 19323616
- ABCC2 (ATP binding cassette subfamily C member 2): ExTRI2; PMID 26681017
- ADK (adenosine kinase): ExTRI2; PMID 11833783
- AGT (angiotensinogen): ExTRI2; PMID 1316402
- ANK3 (ankyrin 3): ExTRI2; PMID 19306853
- CAT (catalase): ExTRI2; PMID 18720057
- CCL2 (C-C motif chemokine ligand 2): ExTRI2; PMID 12060529
- CDH11 (cadherin 11): ExTRI2; PMID 24409333
- CNR2 (cannabinoid receptor 2): ExTRI2; PMID 22928818
- COL1A1 (collagen type I alpha 1 chain): ExTRI2; PMID 31581587
- COL3A1 (collagen type III alpha 1 chain): ExTRI2; PMID 25768100
- DNMT1 (DNA methyltransferase 1): ExTRI2; PMID 24222956
- EFNB2 (ephrin B2): ExTRI2; PMID 12149214
- EGFR (epidermal growth factor receptor): ExTRI2; PMID 9245568
- EMB (embigin): ExTRI2; PMID 8432389
- FOXO1 (forkhead box O1): ExTRI2; PMID 17442120
- FRMD7 (FERM domain containing 7): ExTRI2; PMID 19265863
- FUT4 (fucosyltransferase 4): ExTRI2; PMID 7608111
- GAPDH (glyceraldehyde-3-phosphate dehydrogenase): ExTRI2; PMID 36627346
- GATA2 (GATA binding protein 2): ExTRI2; PMID 23840778
- GPLD1 (glycosylphosphatidylinositol specific phospholipase D1): ExTRI2; PMID 11373276
- HMGB1 (high mobility group box 1): ExTRI2; PMID 25440843
- HSPA1B (heat shock protein family A (Hsp70) member 1B): ExTRI2; PMID 12491534
- IDO1 (indoleamine 2,3-dioxygenase 1): ExTRI2; PMID 37894839
- IGHMBP2 (immunoglobulin mu DNA binding protein 2): ExTRI2; PMID 19551523
- JUNB (JunB proto-oncogene, AP-1 transcription factor subunit): ExTRI2; PMID 15602830
- LTBP1 (latent transforming growth factor beta binding protein 1): ExTRI2; PMID 37969188
- MAP1B (microtubule associated protein 1B): ExTRI2; PMID 2723641
- MLLT11 (MLLT11 transcription factor 7 cofactor): ExTRI2; PMID 37969188
- MUC4 (mucin 4, cell surface associated): ExTRI2; PMID 10440247
- MYD88 (MYD88 innate immune signal transduction adaptor): ExTRI2; PMID 34735922
- NPY (neuropeptide Y): ExTRI2; PMID 15190822
- PAX6 (paired box 6): ExTRI2; PMID 37969188
- PCSK5 (proprotein convertase subtilisin/kexin type 5): ExTRI2; PMID 37969188
- PDGFB (platelet derived growth factor subunit B): ExTRI2; PMID 10597824
- PDLIM3 (PDZ and LIM domain 3): ExTRI2; PMID 37255198
- PGK1 (phosphoglycerate kinase 1): ExTRI2; PMID 19200351
- PPIB (peptidylprolyl isomerase B): ExTRI2; PMID 36627346
- RECK (reversion inducing cysteine rich protein with kazal motifs): ExTRI2; PMID 16211407
- SLC15A1 (solute carrier family 15 member 1): ExTRI2; PMID 21762661
- SOD1 (superoxide dismutase 1): ExTRI2; PMID 18720057
- TP53 (tumor protein p53): ExTRI2; PMID 10675768
- VN1R17P (vomeronasal 1 receptor 17 pseudogene): ExTRI2; PMID 29455414

Regulator: ACTB (actin beta)
